Reaction: mycophenolic acid O-acyl-glucuronide-ester hydrolase
KEGG reaction R10134

Equation:
Mycophenolic acid O-acyl-glucuronide + H2O <=> Mycophenolate + D-Glucuronate

Compounds:
* H2O (C00001, H2O)
* D-Glucuronate (C00191, C6H10O7)
* Mycophenolate (C20380, C17H20O6)
* Mycophenolic acid O-acyl-glucuronide (C20383, C23H28O12)

Substrate-product pairs:
* D-Glucuronate / Mycophenolic acid O-acyl-glucuronide (RC00055)
* Mycophenolate / Mycophenolic acid O-acyl-glucuronide (RC00523)

Enzymes:
* mycophenolic acid acyl-glucuronide esterase (EC 3.1.1.93)

Cross-references:
* RHEA: 34182
